ATPI4K ALPHA, phosphatidylinositol 4-kinase alpha (Arabidopsis thaliana)

Lipid-related gene in the LIPID MAPS Proteome Database (LMP010786). Gene ID 841357. UniProt Q9SXA1.

Alternate names: phosphatidylinositol 4-kinase alpha
EC Number: 2.7.1.67
Summary: Encodes a phosphatidylinositol 4-kinase that is expressed in inflorescences and shoots.
Catalytic Activity: ATP + 1-phosphatidyl-1D-myo-inositol = ADP + 1-phosphatidyl-1D-myo-inositol 4-phosphate.
Disruption Phenotype: Lethal. {ECO:0000269 PubMed:22318862}.
Enzyme Regulation: Repressed by PtdIns4P, adenosine and wortmannin, but stimulated by other negatively charged lipids such as PtdIns3P, PtdOH, and phosphatidyl-serine (PtdSer). {ECO:0000269 PubMed:12805633}.
Function: Acts on phosphatidylinositol (PtdIns) in the first committed step in the production of the second messenger inositol- 1,4,5,-trisphosphate. Can bind to phosphatidylinositol 4- monophosphate (PI-4-P or PtdIns4P), phosphatidylinositol 4,5- bisphosphate (PI-4,5-P2 or PtdIns4,5P2), and phosphatidic acid (PtdOH), but not to 3-phosphoinositides. May function upstream of the cold response phosphoinositide-dependent phospholipase C (PI- PLC) pathway. {ECO:0000269 PubMed:22318862, ECO:0000269 PubMed:9712908}.
Similarity: Belongs to the PI3/PI4-kinase family. Type III PI4K subfamily. {ECO:0000305}.
Similarity: Contains 1 PI3K/PI4K domain. {ECO:0000255 PROSITE- ProRule:PRU00269}.
Similarity: Contains 1 PIK helical domain. {ECO:0000255 PROSITE- ProRule:PRU00878}.
Subcellular Location: Membrane {ECO:0000269 PubMed:12805633}; Peripheral membrane protein {ECO:0000269 PubMed:12805633}; Cytoplasmic side {ECO:0000269 PubMed:12805633}. Cytoplasm, perinuclear region {ECO:0000269 PubMed:12805633}.
Subunit: Interacts in vitro with actin filaments via its PH domain. {ECO:0000269 PubMed:12805633}.
Tissue Specificity: Present in leaves and inflorescences. {ECO:0000269 PubMed:9712908}.
KEGG pathways: Inositol phosphate metabolism; Metabolic pathways
Reactome pathways: Synthesis of PIPs at the ER membrane; Synthesis of PIPs at the Golgi membrane
GO function: 1-phosphatidylinositol 4-kinase activity (IDA); actin filament binding (IDA); phosphatidic acid binding (IDA); phosphatidylinositol-4,5-bisphosphate binding (IDA); phosphatidylinositol-4-phosphate binding (IDA)
GO process: phosphatidylinositol-mediated signaling (IEA); protein phosphorylation (IDA)
GO component: perinuclear region of cytoplasm (IDA); plasma membrane (IDA); plasmodesma (IDA)
Domains: Armadillo-type fold; Phosphatidylinositol 3-/4-kinase, catalytic domain; Phosphatidylinositol 3/4-kinase, conserved site; Phosphatidylinositol Kinase; Phosphoinositide 3-kinase, accessory (PIK) domain; Protein kinase-like domain